Chlorophyll biosynthesis in Triticum aestivum (Wheat)

Class: Porphyrin-containing compound metabolism

Member: Protochlorophyllide reductase A, chloroplastic, gene PORA, UniProt Q41578, EC 1.3.1.33
  chlorophyllide a + NADP(+) = protochlorophyllide a + NADPH + H(+) [RHEA:11132]
  Location: Plastid, chloroplast
